MNXR173374: Indole-3-acetyl-beta-1-D-glucoside:myo-inositol indoleacetyltransferase

Reaction: myo-inositol + 1-O-(indol-3-ylacetyl)-beta-D-glucose = indole-3-acetyl-1D-myo-inositol + beta-D-glucose
Mass and charge balanced.
Compounds:
- myo-inositol (MNXM1105941; chebi:17268), C6H12O6, charge 0, SMILES O[C@H]1[C@H](O)[C@@H](O)[C@H](O)[C@@H](O)[C@H]1O
- 1-O-(indol-3-ylacetyl)-beta-D-glucose (MNXM1879; chebi:17990), C16H19NO7, charge 0, SMILES O=C(CC1=CNC2=CC=CC=C12)O[C@@H]1O[C@H](CO)[C@@H](O)[C@H](O)[C@H]1O
- indole-3-acetyl-1D-myo-inositol (MNXM1106758; chebi:15711), C16H19NO7, charge 0, SMILES O=C(CC1=CNC2=CC=CC=C12)O[C@@H]1[C@H](O)[C@H](O)[C@@H](O)[C@H](O)[C@H]1O
- beta-D-glucose (MNXM1364060; chebi:15903), C6H12O6, charge 0, SMILES OC[C@H]1O[C@@H](O)[C@H](O)[C@@H](O)[C@@H]1O
EC numbers: 2.3.1.72 (indoleacetylglucose--inositol O-acyltransferase)

The same reaction in each source database:
- ModelSEED rxn15456 (Indole-3-acetyl-beta-1-D-glucoside:myo-inositol indoleacetyltransferase; 1-O-(indol-3-yl)acetyl-beta-D-glucose:myo-inositol (indol-3-yl)acetyltransferase; 1-O-(indol-3-ylacetyl)-beta-D-glucose:myo-inositol indole-3-ylacetyltransferase; R04333; indole-3-acetyl-beta-1-D-glucoside:myo-inositol indoleacetyltransferase; indoleacetylglucose-inositol O-acyltransferase): L-Inositol + Indole-3-acetyl-beta-1-D-glucose = beta-D-Glucose + Indole-3-acetyl-myo-inositol
